Text mining of the figure suggests these Homo sapiens genes: SOCS3, PSMB10, CIC, C1QB, HERC6, GABRG3, GABRB3, GABRA1, GABRB2, GLUL, SHANK1
Text mining of the figure suggests these Mus musculus genes: Socs3, Psmb10, Cic, C1qb, Herc6, Gabrg3, Gabrb3, Gabra1, Gabrb2, Glul, Shank1

Caption: Retinal gene expression cluster analysis of hypertensive eyes using GO and KEGG pathway analysis. (A) Increased gene expression in glaucomatous retina early after induced pressure elevation is related to immune response, activation of the complement system, and increased expression of ribosomal genes related to the ubiquitin–proteasome system. (B) Decreased expression is found for genes encoding GABAA receptor subunits involving ligand–receptor interaction. Two additional clusters are found for the decreased expression of genes associated with axonal guidance and neuron projection.
Paper: Early Functional Impairment in Experimental Glaucoma Is Accompanied by Disruption of the GABAergic System and Inceptive Neuroinflammation. Oliver W. Gramlich, et al. Int J Mol Sci. 2021 Jul;22(14):7581. PMC8306430, F3
Pathway figure: Early Functional Impairment in Experimental Glaucoma Is Accompanied by Disruption of the GABAergic System and Inceptive Neuroinflammation
